Transport, Outer Membrane in Escherichia coli 042
Subsystem of iEC042_1314, a genome-scale metabolic model of Escherichia coli 042. It holds 47 reactions and 25 genes.

- 1,4-alpha-D-glucan [extracellular space] => 1,4-alpha-D-glucan [periplasm]. 1,4-alpha-D-glucan transport via diffusion (extracellular to periplasm) irreversible (EC 2.4.1.161), encoded by lamB [EC042_4405].
- N-Acetylneuraminate [extracellular space] <=> N-Acetylneuraminate [periplasm]. N-acetylneuraminate transport via diffusion (extracellular to periplasm), encoded by nanC [EC042_4822] or ompF [EC042_1020] or ompC [EC042_2456].
- Adenosine [extracellular space] <=> Adenosine [periplasm]. Adenosine transport via diffusion (extracellular to periplasm), encoded by tsx [EC042_0446].
- Adenosylcobalamin [extracellular space] + H+ [periplasm] => Adenosylcobalamin [periplasm] + H+ [cytosol]. Adenosylcobalimin transport via ton system (extermal), encoded by btuB [EC042_4341] and (tonB [EC042_1306] and exbD [EC042_3295] and exbB [EC042_3296]).
- Cobinamide [extracellular space] + H+ [periplasm] => Cobinamide [periplasm] + H+ [cytosol]. Cobinamide transport via ton system (extermal), encoded by btuB [EC042_4341] and (tonB [EC042_1306] and exbD [EC042_3295] and exbB [EC042_3296]).
- Cob(I)alamin [extracellular space] + H+ [periplasm] => Cob(I)alamin [periplasm] + H+ [cytosol]. Cob(1)alamin transport via ton system (extermal), encoded by btuB [EC042_4341] and (tonB [EC042_1306] and exbD [EC042_3295] and exbB [EC042_3296]).
- Coprogen [extracellular space] + H+ [periplasm] => Coprogen [periplasm] + H+ [cytosol]. Coprogen transport via ton system (extracellular), encoded by fhuE [EC042_1172] and (tonB [EC042_1306] and exbD [EC042_3295] and exbB [EC042_3296]).
- Chloramphenicol [periplasm] + H+ [periplasm] => Chloramphenicol [extracellular space] + H+ [cytosol]. Chloramphenicol transport via TolC system, encoded by acrA [EC042_0501] and acrD [EC042_2669] and tolC [EC042_3326].
- Cu+ [cytosol] + H+ [extracellular space] => Cu+ [extracellular space] + H+ [cytosol]. Copper transport out via proton antiport, encoded by cusC [EC042_0606] and cusF [EC042_0607] and cusB [EC042_0608] and cusA [EC042_0609].
- Aerobactin minus Fe3 [periplasm] + H+ [periplasm] => Aerobactin minus Fe3 [extracellular space] + H+ [cytosol]. Aerobactin secretion (to extracellular), no gene assigned.
- Aerobactin [extracellular space] + H+ [periplasm] => Aerobactin [periplasm] + H+ [cytosol]. Aerobactin transport via ton system (extracellular), no gene assigned.
- Deoxycytidine [extracellular space] <=> Deoxycytidine [periplasm]. Deoxycytidine transport via diffusion (extracellular to periplasm), encoded by tsx [EC042_0446].
- Dodecanoate (n-C12:0) [extracellular space] => Dodecanoate (n-C12:0) [periplasm]. Fatty acid (dodecanoate) transport via facilitated irreversible diffusion (extracellular to periplasm), encoded by fadL [EC042_2584].
- Deoxyadenosine [extracellular space] <=> Deoxyadenosine [periplasm]. Deoxyadenosine transport via diffusion (extracellular to periplasm), encoded by tsx [EC042_0446].
- Doxorubicin [periplasm] + H+ [periplasm] => Doxorubicin [extracellular space] + H+ [cytosol]. Doxorubicin transport via TolC system, encoded by acrA [EC042_0501] and acrD [EC042_2669] and tolC [EC042_3326].
- Deoxyuridine [extracellular space] <=> Deoxyuridine [periplasm]. Deoxyuridine transport via diffusion (extracellular to periplasm), encoded by tsx [EC042_0446].
- Fe(III)dicitrate [extracellular space] + H+ [periplasm] => Fe(III)dicitrate [periplasm] + H+ [cytosol]. Ferric-dicitrate transport via ton system (extracellular), encoded by fecA [EC042_4780] and (tonB [EC042_1306] and exbD [EC042_3295] and exbB [EC042_3296]).
- Ferrichrome [extracellular space] + H+ [periplasm] => Ferrichrome [periplasm] + H+ [cytosol]. Ferrichrome transport via ton system (extracellular), encoded by fhuA [EC042_0150] and (tonB [EC042_1306] and exbD [EC042_3295] and exbB [EC042_3296]).
- Fe(III)hydroxamate [extracellular space] + H+ [periplasm] => Fe(III)hydroxamate [periplasm] + H+ [cytosol]. Fe(III)hydroxamine transport via ton system (extracellular), encoded by fhuA [EC042_0150] and (tonB [EC042_1306] and exbD [EC042_3295] and exbB [EC042_3296]).
- Ferric 2,3-dihydroxybenzoylserine [extracellular space] + H+ [periplasm] => Ferric 2,3-dihydroxybenzoylserine [periplasm] + H+ [cytosol]. Ferric 2,3-dihydroxybenzoylserine transport via ton system (extracellular), encoded by (fiu [EC042_0895] and (tonB [EC042_1306] and exbD [EC042_3295] and exbB [EC042_3296])) or (cirA [EC042_2388] and (tonB [EC042_1306] and exbD [EC042_3295] and exbB [EC042_3296])).
- Fe-enterobactin [extracellular space] + H+ [periplasm] => Fe-enterobactin [periplasm] + H+ [cytosol]. Fe-enterobactin transport via ton system (extracellular), encoded by fepA [EC042_0621] and (tonB [EC042_1306] and exbD [EC042_3295] and exbB [EC042_3296]).
- Generic ferrioxamine-Fe-III [extracellular space] + H+ [periplasm] => Generic ferrioxamine-Fe-III [periplasm] + H+ [cytosol]. Ferroxamine transport via ton system (extracellular), encoded by fhuA [EC042_0150] and (tonB [EC042_1306] and exbD [EC042_3295] and exbB [EC042_3296]).
- Fusidic acid [periplasm] + H+ [periplasm] => Fusidic acid [extracellular space] + H+ [cytosol]. Fusidic acid transport via TolC system, encoded by acrA [EC042_0501] and acrD [EC042_2669] and tolC [EC042_3326].
- D-Glucose [extracellular space] => D-Glucose [periplasm]. Glucose transport via diffusion (extracellular to periplasm), encoded by lamB [EC042_4405].
- Guanine [extracellular space] <=> Guanine [periplasm]. Guanine transport via diffusion (extracellular to periplasm), encoded by tsx [EC042_0446].
- Hexadecanoate (n-C16:0) [extracellular space] => Hexadecanoate (n-C16:0) [periplasm]. Hexadecanoate transport via facilitated irreversible diffusion (extracellular to periplasm), encoded by fadL [EC042_2584].
- Hexadecenoate (n-C16:1) [extracellular space] => Hexadecenoate (n-C16:1) [periplasm]. Hexadecenoate transport via facilitated irreversible diffusion (extracellular to periplasm), encoded by fadL [EC042_2584].
- Maltotriose [extracellular space] => Maltotriose [periplasm]. Maltotriose transport via diffusion (extracellular to periplasm) irreversible, encoded by lamB [EC042_4405].
- Maltotetraose [extracellular space] => Maltotetraose [periplasm]. MaltotetraoseMaltotriose transport via diffusion (extracellular to periplasm) irreversible, encoded by lamB [EC042_4405].
- Maltose [extracellular space] => Maltose [periplasm]. MaltoseMaltotriose transport via diffusion (extracellular to periplasm) irreversible, encoded by lamB [EC042_4405].
- Inosine [extracellular space] <=> Inosine [periplasm]. Inosine transport via diffusion (extracellular to periplasm), encoded by tsx [EC042_0446].
- Maltohexaose [extracellular space] => Maltohexaose [periplasm]. Maltohexaose transport via diffusion (extracellular to periplasm) irreversible, encoded by lamB [EC042_4405].
- Maltopentaose [extracellular space] => Maltopentaose [periplasm]. MaltopentaoseMaltotriose transport via diffusion (extracellular to periplasm) irreversible, encoded by lamB [EC042_4405].
- H+ [periplasm] + Minocycline [periplasm] => H+ [cytosol] + Minocycline [extracellular space]. Minocycline transport via TolC system, encoded by acrA [EC042_0501] and acrD [EC042_2669] and tolC [EC042_3326].
- Myo-Inositol hexakisphosphate [extracellular space] => Myo-Inositol hexakisphosphate [periplasm]. Myo-inositol phosphate transport via diffusion (extracellular to periplasm), no gene assigned.
- Octadecanoate (n-C18:0) [extracellular space] => Octadecanoate (n-C18:0) [periplasm]. Octadecanoate transport via facilitated irreversible diffusion (extracellular to periplasm), encoded by fadL [EC042_2584].
- Octadecenoate (n-C18:1) [extracellular space] => Octadecenoate (n-C18:1) [periplasm]. Octadecenoate (n-C18:1) transport via facilitated irreversible diffusion (extracellular to periplasm), encoded by fadL [EC042_2584].
- Protoheme [periplasm] => Protoheme [extracellular space]. Protoheme transport irreversible out via diffusion (periplasm to extracellular), no gene assigned.
- Uridine [extracellular space] <=> Uridine [periplasm]. Uridine transport via diffusion (extracellular to periplasm), encoded by tsx [EC042_0446].
- Tetradecanoate (n-C14:0) [extracellular space] => Tetradecanoate (n-C14:0) [periplasm]. Tetradecanoate transport via facilitated irreversible diffusion (extracellular to periplasm), encoded by fadL [EC042_2584].
- Tetradecenoate (n-C14:1) [extracellular space] => Tetradecenoate (n-C14:1) [periplasm]. Tetradecenoate transport via facilitated irreversible diffusion (extracellular to periplasm), encoded by fadL [EC042_2584].
- H+ [periplasm] + Tetracycline [periplasm] => H+ [cytosol] + Tetracycline [extracellular space]. Tetracycline transport via TolC system, encoded by acrA [EC042_0501] and acrD [EC042_2669] and tolC [EC042_3326].
- 4-Hydroxyphenylacetate [extracellular space] <=> 4-Hydroxyphenylacetate [periplasm]. 4-hydroxyphenylacetate transport via diffusion (extracellular to periplasm), encoded by phoE [EC042_0302] or ompF [EC042_1020] or ompN [EC042_1523] or ompC [EC042_2456].
- Novobiocin [extracellular space] <=> Novobiocin [periplasm]. Novobiocin transport via diffusion (extracellular to periplasm), spontaneous (no gene).
- H+ [periplasm] + Novobiocin [periplasm] => H+ [cytosol] + Novobiocin [extracellular space]. Novobiocin transport via TolC system, encoded by acrA [EC042_0501] and acrD [EC042_2669] and tolC [EC042_3326].
- Rifampin [extracellular space] <=> Rifampin [periplasm]. Rifampin transport via diffusion (extracellular to periplasm), spontaneous (no gene).
- H+ [periplasm] + Rifampin [periplasm] => H+ [cytosol] + Rifampin [extracellular space]. Rifampin transport via TolC system, encoded by acrA [EC042_0501] and acrD [EC042_2669] and tolC [EC042_3326].

Genes: lamB, nanC, ompF, ompC, tsx, btuB, tonB, exbD, exbB, fhuE, acrA, acrD, tolC, cusC, cusF, cusB, cusA, fadL, fecA, fhuA, fiu, cirA, fepA, phoE, ompN